Pathway figure: Gene expression changes detected in selected pathways in M group
Paper: Development of a human mitochondrial oligonucleotide microarray (h-MitoArray) and gene expression analysis of fibroblast cell lines from 13 patients with isolated F1Fo ATP synthase deficiency. Alena Čížková, et al. BMC Genomics. 2008;9:38-38. PMC2267714, F3
Text mining of the figure suggests these Homo sapiens genes: ATR, PCNA, CDR2, ACF

Caption: Gene expression changes detected in selected pathways in M group. General changes in cell cycle pathway detected in patients with mtDNA mutation (M group) using KEGGArray software.
